MNXR161503: Phospholipid: diacylglycerol acyltransferase (16:1(9Z)/16:0/16:0)

Reaction: 1,2-Diacyl-sn-glycerol(16:1(9Z)/16:0) (MNXM1091520) + Phosphatidylcholine(18:0/16:0) (MNXM1093749) = 1-18:0-2-lysophosphatidylcholine (MNXM1091651) + Triacylglycerol (16:1(9Z)/16:0/16:0) (MNXM1094190)
Not balanced or not checked.
Compounds:
- 1,2-Diacyl-sn-glycerol(16:1(9Z)/16:0) (MNXM1091520; biggM:12dgr1619Z160)
- Phosphatidylcholine(18:0/16:0) (MNXM1093749; biggM:pc180160)
- 1-18:0-2-lysophosphatidylcholine (MNXM1091651; biggM:1agpc180)
- Triacylglycerol (16:1(9Z)/16:0/16:0) (MNXM1094190; biggM:tag1619Z160160)

The same reaction in each source database:
- BiGG PLDAGAT_HDE_PALM_PALM_PC_4_c (Phospholipid: diacylglycerol acyltransferase (16:1(9Z)/16:0/16:0)): 1-18:0-2-lysophosphatidylcholine + Triacylglycerol (16:1(9Z)/16:0/16:0) = 1,2-Diacyl-sn-glycerol(16:1(9Z)/16:0) + Phosphatidylcholine(18:0/16:0)
